Curated chemical-gene interactions, Comparative Toxicogenomics Database (part 3 of 4)
Organism: Mus musculus

- [L 709049 results in decreased activity of CASP1 protein] inhibits the reaction [[S-Nitroso-N-Acetylpenicillamine results in increased abundance of the compound] which results in increased apoptotic process], in Thymocytes, Cells, Cultured (PMID 10903723)
- [linsidomine results in increased abundance of the compound] which results in decreased apoptotic process, in Spleen, B-Lymphocytes, Cells, Cultured (PMID 7706495)
- [[Lipopolysaccharides co-treated with IFNG protein] results in increased abundance of the compound] which results in increased apoptotic process, in Macrophages, Peritoneal, Cells, Cultured (PMID 10205001)
- Mercaptopurine inhibits the reaction [the compound results in decreased apoptotic process], in Spleen, B-Lymphocytes (PMID 9058596)
- the compound inhibits the reaction [Glucocorticoids results in increased apoptotic process], in Thymocytes, Cells, Cultured (PMID 7673702)
- the compound inhibits the reaction [[TNF protein co-treated with Dactinomycin] results in increased apoptotic process], in Hepatocytes, Cells, Cultured (PMID 10358093)
- the compound inhibits the reaction [TNF protein results in increased apoptotic process], in Hepatocytes (PMID 9388267)
- the compound results in decreased apoptotic process, in Spleen, B-Lymphocytes, Cells, Cultured (PMID 7706495)
- the compound results in increased apoptotic process, in Cell Line, Transformed, Mesangial Cells (PMID 12606818)
- the compound results in increased apoptotic process, in Spleen, T-Lymphocytes, Cells, Cultured (PMID 8905408)
- the compound results in increased apoptotic process, in Thymocytes (PMID 9237665)
- the compound results in increased apoptotic process, in Insulin-Secreting Cells, Cell Line (PMID 10698259)
- [S-Nitroso-N-Acetylpenicillamine results in increased abundance of the compound] which results in increased apoptotic process, in Thymocytes, Cells, Cultured (PMID 10903723, 7673702)
- [S-Nitroso-N-Acetylpenicillamine results in increased abundance of the compound] which results in increased apoptotic process, in Insulin-Secreting Cells, Cell Line (PMID 10698259)
- Zinc Sulfate inhibits the reaction [[S-Nitroso-N-Acetylpenicillamine results in increased abundance of the compound] which results in increased apoptotic process], in Thymocytes, Cells, Cultured (PMID 7673702)
- the compound affects blood vessel diameter maintenance, in Blood Vessels (PMID 22933112)
- the compound affects the reaction [Alprostadil results in increased cell population proliferation], in Bone Marrow, Endothelium, Stem Cells (PMID 17291526)
- [[Adenosine Triphosphate results in increased activity of P2RX7 protein] which affects cellular nitric oxide homeostasis] which results in increased abundance of the compound, in Microglia, Cell Line (PMID 23431238)
- AZ10606120 inhibits the reaction [[[Adenosine Triphosphate results in increased activity of P2RX7 protein] which affects cellular nitric oxide homeostasis] which results in increased abundance of the compound], in Microglia, Cell Line (PMID 23431238)
- the compound deficiency inhibits the reaction [Quercetin results in increased cGMP biosynthetic process], in Interstitial Cells of Cajal, Intestine, Small, Cells, Cultured (PMID 25967872)
- the compound deficiency inhibits the reaction [citronellal inhibits the reaction [Dinoprostone results in increased detection of mechanical stimulus involved in sensory perception of pain]], in Foot (PMID 23795810)
- [1-Methyl-4-phenyl-1,2,3,6-tetrahydropyridine results in increased detection of oxidative stress] which results in increased abundance of the compound, in Substantia Nigra (PMID 38016618)
- [[1-Methyl-4-phenylpyridinium co-treated with SNCA protein] results in increased detection of oxidative stress] which results in increased abundance of the compound, in Microglia, Cell Line, Transformed (PMID 38016618)
- ambrisentan inhibits the reaction [[Cisplatin results in increased detection of oxidative stress] which results in increased abundance of the compound], in Kidney (PMID 39892498)
- [Atrazine results in increased detection of oxidative stress] which results in increased abundance of the compound, in Microglia, Cell Line, Transformed (PMID 34624533)
- baicalin inhibits the reaction [[1-Methyl-4-phenyl-1,2,3,6-tetrahydropyridine results in increased detection of oxidative stress] which results in increased abundance of the compound], in Substantia Nigra (PMID 38016618)
- baicalin inhibits the reaction [[[1-Methyl-4-phenylpyridinium co-treated with SNCA protein] results in increased detection of oxidative stress] which results in increased abundance of the compound], in Microglia, Cell Line, Transformed (PMID 38016618)
- Catechin inhibits the reaction [[Methotrexate results in increased detection of oxidative stress] which results in increased abundance of the compound], in Liver (PMID 34802285)
- [Chlorpyrifos results in increased detection of oxidative stress] which results in increased abundance of the compound, in Microglia, Cell Line, Transformed (PMID 33839396)
- [Cisplatin results in increased detection of oxidative stress] which results in increased abundance of the compound, in Kidney (PMID 39892498)
- [Diacetyl results in increased detection of oxidative stress] which results in increased abundance of the compound, in Liver (PMID 37399938)
- [Diethylhexyl Phthalate results in increased detection of oxidative stress] which results in increased abundance of the compound, in Testis (PMID 35196152)
- Folic Acid inhibits the reaction [[sodium arsenite results in increased detection of oxidative stress] which results in increased abundance of the compound], in Cerebellum (PMID 39720976)
- Gallic Acid inhibits the reaction [[Diethylhexyl Phthalate results in increased detection of oxidative stress] which results in increased abundance of the compound], in Testis (PMID 35196152)
- [lipopolysaccharide, Escherichia coli O111 B4 results in increased detection of oxidative stress] which results in increased abundance of the compound, in Microglia, Cell Line, Transformed (PMID 34624533)
- [Lipopolysaccharides results in increased detection of oxidative stress] which results in increased abundance of the compound, in Kidney (PMID 36807594)
- [Methotrexate results in increased detection of oxidative stress] which results in increased abundance of the compound, in Liver (PMID 34802285)
- NFE2L2 protein affects the reaction [baicalin inhibits the reaction [[[1-Methyl-4-phenylpyridinium co-treated with SNCA protein] results in increased detection of oxidative stress] which results in increased abundance of the compound]], in Microglia, Cell Line, Transformed (PMID 38016618)
- protocatechuic acid inhibits the reaction [[Lipopolysaccharides results in increased detection of oxidative stress] which results in increased abundance of the compound], in Kidney (PMID 36807594)
- [sodium arsenite results in increased detection of oxidative stress] which results in increased abundance of the compound, in Cerebellum (PMID 39720976)
- Betaine inhibits the reaction [[sodium arsenite results in increased inflammatory response] which results in increased abundance of the compound], in Liver (PMID 36087182)
- [sodium arsenite results in increased inflammatory response] which results in increased abundance of the compound, in Liver (PMID 36087182)
- the compound deficiency inhibits the reaction [Nitroprusside results in decreased inorganic cation transmembrane transport], in Kidney, Epithelial Cells, Cell Line (PMID 12582005)
- the compound deficiency inhibits the reaction [[Nitroprusside results in decreased inorganic cation transmembrane transport] which results in decreased uptake of Rubidium], in Kidney, Epithelial Cells, Cell Line (PMID 12582005)
- the compound deficiency inhibits the reaction [S-Nitroso-N-Acetylpenicillamine results in decreased inorganic cation transmembrane transport], in Kidney, Epithelial Cells, Cell Line (PMID 12582005)
- the compound deficiency inhibits the reaction [[S-Nitroso-N-Acetylpenicillamine results in decreased inorganic cation transmembrane transport] which results in decreased uptake of Rubidium], in Kidney, Epithelial Cells, Cell Line (PMID 12582005)
- the compound affects leukocyte tethering or rolling, in Microvessels (PMID 10964586)
- the compound deficiency inhibits the reaction [Quercetin results in increased negative regulation of membrane depolarization], in Interstitial Cells of Cajal, Intestine, Small, Cells, Cultured (PMID 25967872)
- the compound deficiency inhibits the reaction [Cnidarian Venoms results in increased negative regulation of smooth muscle contraction], in Penis (PMID 21319174)
- [Inflammation Mediators results in increased negative regulation of toll-like receptor 4 signaling pathway] inhibits the reaction [[bisphenol A results in increased positive regulation of nitric oxide biosynthetic process] which results in increased secretion of the compound], in RAW 264.7 Cells (PMID 33706241)
- [Inflammation Mediators results in increased negative regulation of toll-like receptor 4 signaling pathway] inhibits the reaction [[lipopolysaccharide, E coli O55-B5 results in increased positive regulation of nitric oxide biosynthetic process] which results in increased secretion of the compound], in RAW 264.7 Cells (PMID 33706241)
- the compound deficiency inhibits the reaction [Acetylcholine results in increased negative regulation of vasoconstriction], in Aorta (PMID 11397713, 23152114)
- Beclomethasone inhibits the reaction [[OVAL protein results in increased nitric oxide biosynthetic process] which results in increased abundance of the compound], in Lung (PMID 29986831)
- bisphenol A inhibits the reaction [[lipopolysaccharide, Escherichia coli O111 B4 results in increased nitric oxide biosynthetic process] which results in increased secretion of the compound], in RAW 264.7 Cells (PMID 31416231)
- Bortezomib promotes the reaction [[Chloroquine results in increased nitric oxide biosynthetic process] which results in increased abundance of the compound], in Mammary Glands, Animal, Cell Line, Tumor (PMID 30482226)
- [Bortezomib results in increased nitric oxide biosynthetic process] which results in increased abundance of the compound, in Mammary Glands, Animal, Cell Line, Tumor (PMID 30482226)
- Chloroquine promotes the reaction [[Bortezomib results in increased nitric oxide biosynthetic process] which results in increased abundance of the compound], in Mammary Glands, Animal, Cell Line, Tumor (PMID 30482226)
- [Chloroquine results in increased nitric oxide biosynthetic process] which results in increased abundance of the compound, in Mammary Glands, Animal, Cell Line, Tumor (PMID 30482226)
- cordycepin inhibits the reaction [[Lipopolysaccharides results in increased nitric oxide biosynthetic process] which results in increased abundance of and results in increased secretion of the compound], in RAW 264.7 Cells (PMID 25342887)
- Dihydrotestosterone inhibits the reaction [[lipopolysaccharide, Escherichia coli O111 B4 results in increased nitric oxide biosynthetic process] which results in increased secretion of the compound], in RAW 264.7 Cells (PMID 31416231)
- Estradiol inhibits the reaction [[lipopolysaccharide, Escherichia coli O111 B4 results in increased nitric oxide biosynthetic process] which results in increased secretion of the compound], in RAW 264.7 Cells (PMID 31416231)
- [ethyl 6-(N-(2-chloro-4-fluorophenyl)sulfamoyl)cyclohex-1-ene-1-carboxylate co-treated with cordycepin] inhibits the reaction [[Lipopolysaccharides results in increased nitric oxide biosynthetic process] which results in increased abundance of and results in increased secretion of the compound], in RAW 264.7 Cells (PMID 25342887)
- flavocoxid inhibits the reaction [[OVAL protein results in increased nitric oxide biosynthetic process] which results in increased abundance of the compound], in Lung (PMID 29986831)
- Flutamide inhibits the reaction [Dihydrotestosterone inhibits the reaction [[lipopolysaccharide, Escherichia coli O111 B4 results in increased nitric oxide biosynthetic process] which results in increased secretion of the compound]], in RAW 264.7 Cells (PMID 31416231)
- [lipopolysaccharide, Escherichia coli O111 B4 results in increased nitric oxide biosynthetic process] which results in increased secretion of the compound, in RAW 264.7 Cells (PMID 31416231)
- [Lipopolysaccharides results in increased nitric oxide biosynthetic process] which results in increased abundance of and results in increased secretion of the compound, in RAW 264.7 Cells (PMID 25342887)
- [Lipopolysaccharides results in increased nitric oxide biosynthetic process] which results in increased abundance of the compound, in Cell Line, Tumor (PMID 12003002)
- [OVAL protein results in increased nitric oxide biosynthetic process] which results in increased abundance of the compound, in Lung (PMID 29986831)
- Tamoxifen inhibits the reaction [bisphenol A inhibits the reaction [[lipopolysaccharide, Escherichia coli O111 B4 results in increased nitric oxide biosynthetic process] which results in increased secretion of the compound]], in RAW 264.7 Cells (PMID 31416231)
- Tamoxifen inhibits the reaction [Estradiol inhibits the reaction [[lipopolysaccharide, Escherichia coli O111 B4 results in increased nitric oxide biosynthetic process] which results in increased secretion of the compound]], in RAW 264.7 Cells (PMID 31416231)
- trienomycin G inhibits the reaction [[Lipopolysaccharides results in increased nitric oxide biosynthetic process] which results in increased abundance of the compound], in Cell Line, Tumor (PMID 12003002)
- [1,1-diphenyl-2-picrylhydrazyl affects nitric oxide metabolic process] which results in increased abundance of the compound, in Liver (PMID 20020846)
- 2-(4-(2-carboxyethyl)phenethylamino)-5'-N-ethylcarboxamidoadenosine inhibits the reaction [[[Phosphorus, Dietary co-treated with Cisplatin] affects nitric oxide metabolic process] which results in decreased abundance of the compound], in Kidney (PMID 39332792)
- (3R)-((2,3-dihydro-5-methyl-3-((4-morpholinyl)methyl)pyrrolo-(1,2,3-de)-1,4-benzoxazin-6-yl)(1-naphthalenyl))methanone inhibits the reaction [[amyloid beta-protein (25-35) affects nitric oxide metabolic process] which results in increased abundance of the compound], in Cerebral Cortex, Astrocytes, Cells, Cultured (PMID 27757991)
- 6-methoxyflavone inhibits the reaction [[lipopolysaccharide, E coli O55-B5 results in increased nitric oxide metabolic process] which results in increased abundance of the compound], in Microglia, Cell Line, Transformed (PMID 35272244)
- [Acetaminophen affects nitric oxide metabolic process] which results in increased abundance of the compound, in Liver (PMID 31967706)
- Acetylcysteine inhibits the reaction [[lipopolysaccharide, E coli O55-B5 affects nitric oxide metabolic process] which results in increased secretion of the compound], in Lung (PMID 37369159)
- [Adenine affects nitric oxide metabolic process] which results in increased abundance of the compound, in Kidney (PMID 36849798)
- [AGT protein affects nitric oxide metabolic process] which results in decreased abundance of the compound, in Kidney, Blood Vessels (PMID 24386282)
- ALDH2 protein affects the reaction [[[Formaldehyde affects the susceptibility to lipopolysaccharide, Escherichia coli O111 B4] which affects nitric oxide metabolic process] which affects the abundance of the compound], in Macrophages (PMID 37638564)
- ALDH2 protein affects the reaction [[[Formaldehyde affects the susceptibility to lipopolysaccharide, Escherichia coli O111 B4] which affects nitric oxide metabolic process] which affects the abundance of the compound], in RAW 264.7 Cells (PMID 37638564)
- [amyloid beta-protein (1-42) affects nitric oxide metabolic process] which results in increased abundance of the compound, in Microglia, Cells, Cultured (PMID 35714925)
- [amyloid beta-protein (1-42) affects nitric oxide metabolic process] which results in increased secretion of the compound, in Microglia, Cell Line (PMID 35714925)
- [amyloid beta-protein (25-35) affects nitric oxide metabolic process] which results in increased abundance of the compound, in Cerebral Cortex, Astrocytes, Cells, Cultured (PMID 27757991)
- andrographolide inhibits the reaction [[Lipopolysaccharides affects nitric oxide metabolic process] which results in increased abundance of the compound], in Microglia, Cell Line (PMID 39032793)
- Apigenin inhibits the reaction [[Lipopolysaccharides affects nitric oxide metabolic process] which results in increased abundance of the compound], in RAW 264.7 Cells (PMID 37390879)
- [arachidonyl-2-chloroethylamide affects nitric oxide metabolic process] which results in increased abundance of the compound, in Neurons, Cell Line, Tumor (PMID 30607903)
- arachidonyl-2-chloroethylamide affects the reaction [[Streptozocin results in increased nitric oxide metabolic process] which results in increased abundance of the compound], in Neurons, Cell Line, Tumor (PMID 30607903)
- arachidonyl-2-chloroethylamide inhibits the reaction [[Streptozocin affects nitric oxide metabolic process] which results in increased abundance of the compound], in Neurons, Cell Line, Tumor (PMID 30607903)
- [Aspartame affects nitric oxide metabolic process] which results in increased abundance of the compound, in Spermatozoa (PMID 32951320)
- [Aspartame affects nitric oxide metabolic process] which results in increased abundance of the compound, in Testis (PMID 32951320)
- [astaxanthine affects nitric oxide metabolic process] which results in decreased abundance of the compound, in Testis (PMID 33132140)
- beta-amyrin inhibits the reaction [[[Lipopolysaccharides co-treated with IFNG protein] affects nitric oxide metabolic process] which results in increased abundance of the compound], in Brain, Microglia, Cells, Cultured (PMID 29501766)
- [Bleomycin affects nitric oxide metabolic process] which results in increased abundance of the compound, in Lung (PMID 28850077)
- [bromotriethylstannane affects nitric oxide metabolic process] which results in increased abundance of the compound, in RAW 264.7 Cells (PMID 33929904)
- [Carrageenan affects nitric oxide metabolic process] which results in increased abundance of the compound (PMID 26571085)
- Catechin inhibits the reaction [[sodium arsenite affects nitric oxide metabolic process] which results in increased abundance of the compound], in Liver (PMID 39182636)
- chaetoglobosins inhibits the reaction [[Lipopolysaccharides affects nitric oxide metabolic process] which results in increased abundance of the compound], in RAW 264.7 Cells (PMID 33285210)
- Chlorogenic Acid inhibits the reaction [[sodium arsenite affects nitric oxide metabolic process] which results in increased abundance of the compound], in Testis (PMID 33242462)
- Curcumin inhibits the reaction [[Rotenone affects nitric oxide metabolic process] which results in increased abundance of the compound], in Cerebellum (PMID 31714633)
- [Cyclizine affects nitric oxide metabolic process] which results in increased abundance of the compound, in RAW 264.7 Cells (PMID 37551787)
- [cyclopiazonic acid affects nitric oxide metabolic process] which results in increased abundance of the compound, in Testis (PMID 33400354)
- [daidzein affects nitric oxide metabolic process] which affects the abundance of the compound, in Brain (PMID 39425453)
- daidzein inhibits the reaction [[Hydrogen Peroxide affects nitric oxide metabolic process] which results in increased abundance of the compound], in Hippocampus, Cell Line (PMID 39425453)
- daidzin inhibits the reaction [[Pentylenetetrazole affects nitric oxide metabolic process] which results in increased abundance of the compound], in Prefrontal Cortex (PMID 32450180)
- daidzin inhibits the reaction [[Pentylenetetrazole affects nitric oxide metabolic process] which results in increased abundance of the compound], in Hippocampus (PMID 32450180)
- daidzin inhibits the reaction [[Pentylenetetrazole affects nitric oxide metabolic process] which results in increased abundance of the compound], in Thalamus (PMID 32450180)
- Dexamethasone inhibits the reaction [[Lipopolysaccharides affects nitric oxide metabolic process] which results in increased abundance of the compound], in Ascitic Fluid (PMID 37177863)
- Dexamethasone inhibits the reaction [[Lipopolysaccharides affects nitric oxide metabolic process] which results in increased abundance of the compound], in Lung (PMID 38901789)
- Dexamethasone inhibits the reaction [[[Vehicle Emissions results in increased abundance of Particulate Matter] which affects nitric oxide metabolic process] which results in increased abundance of the compound], in Lung (PMID 39067743)
- Dexamethasone promotes the reaction [[[Lipopolysaccharides co-treated with IL10 protein] affects nitric oxide metabolic process] which results in decreased abundance of the compound], in Ascitic Fluid (PMID 37177863)
- Dexmedetomidine inhibits the reaction [[Lipopolysaccharides affects nitric oxide metabolic process] which results in increased abundance of the compound], in Lung (PMID 38901789)
- [Dextran Sulfate affects nitric oxide metabolic process] which results in increased abundance of the compound, in Testis (PMID 28421826)
- diallyl disulfide inhibits the reaction [[[Lipopolysaccharides co-treated with Uric Acid] affects nitric oxide metabolic process] which results in increased abundance of the compound], in RAW 264.7 Cells (PMID 36796188)
- diallyl disulfide inhibits the reaction [[[Lipopolysaccharides co-treated with Uric Acid] affects nitric oxide metabolic process] which results in increased abundance of the compound], in Bone Marrow Cells, Macrophages, Cells, Cultured (PMID 36796188)
- diallyl trisulfide inhibits the reaction [[[Lipopolysaccharides co-treated with Uric Acid] affects nitric oxide metabolic process] which results in increased abundance of the compound], in RAW 264.7 Cells (PMID 36796188)
- diallyl trisulfide inhibits the reaction [[[Lipopolysaccharides co-treated with Uric Acid] affects nitric oxide metabolic process] which results in increased abundance of the compound], in Bone Marrow Cells, Macrophages, Cells, Cultured (PMID 36796188)
- diaoxinxuekang inhibits the reaction [[Carrageenan affects nitric oxide metabolic process] which results in increased abundance of the compound] (PMID 26571085)
- Diazepam inhibits the reaction [[Pentylenetetrazole affects nitric oxide metabolic process] which results in increased abundance of the compound], in Prefrontal Cortex (PMID 32450180)
- Diazepam inhibits the reaction [[Pentylenetetrazole affects nitric oxide metabolic process] which results in increased abundance of the compound], in Hippocampus (PMID 32450180)
- Diazepam inhibits the reaction [[Pentylenetetrazole affects nitric oxide metabolic process] which results in increased abundance of the compound], in Thalamus (PMID 32450180)
- [Doxorubicin affects nitric oxide metabolic process] which results in increased abundance of the compound, in Heart (PMID 28608983)
- [Dronabinol affects nitric oxide metabolic process] which results in increased abundance of the compound, in Retina (PMID 31680560)
- [[Ethanol co-treated with lipopolysaccharide, E coli O55-B5] affects nitric oxide metabolic process] which results in decreased abundance of the compound, in Serum (PMID 33516661)
- Ethanol promotes the reaction [[lipopolysaccharide, E coli O55-B5 affects nitric oxide metabolic process] which results in increased abundance of the compound], in Brain (PMID 33516661)
- Famotidine inhibits the reaction [[Indomethacin affects nitric oxide metabolic process] which results in increased abundance of the compound], in Stomach (PMID 38447874)
- [Folic Acid affects nitric oxide metabolic process] which results in increased abundance of the compound, in Kidney (PMID 33404076, 35191561)
- Folic Acid inhibits the reaction [[AGT protein affects nitric oxide metabolic process] which results in decreased abundance of the compound], in Kidney, Blood Vessels (PMID 24386282)
- Folic Acid inhibits the reaction [[Doxorubicin affects nitric oxide metabolic process] which results in increased abundance of the compound], in Heart (PMID 28608983)
- [[Formaldehyde affects the susceptibility to lipopolysaccharide, Escherichia coli O111 B4] which affects nitric oxide metabolic process] which affects the abundance of the compound, in Macrophages (PMID 37638564)
- [[Formaldehyde affects the susceptibility to lipopolysaccharide, Escherichia coli O111 B4] which affects nitric oxide metabolic process] which affects the abundance of the compound, in RAW 264.7 Cells (PMID 37638564)
- gamma-glutamylcysteine inhibits the reaction [[amyloid beta-protein (1-42) affects nitric oxide metabolic process] which results in increased abundance of the compound], in Microglia, Cells, Cultured (PMID 35714925)
- gamma-glutamylcysteine inhibits the reaction [[amyloid beta-protein (1-42) affects nitric oxide metabolic process] which results in increased secretion of the compound], in Microglia, Cell Line (PMID 35714925)
- gingerol inhibits the reaction [[Dextran Sulfate affects nitric oxide metabolic process] which results in increased abundance of the compound], in Testis (PMID 28421826)
- Glycyrrhiza glabra extract inhibits the reaction [[Lipopolysaccharides results in increased nitric oxide metabolic process] which results in increased abundance of the compound], in Microglia, Cell Line, Transformed (PMID 37115471)
- HSPA12B protein affects the reaction [Dexmedetomidine inhibits the reaction [[Lipopolysaccharides affects nitric oxide metabolic process] which results in increased abundance of the compound]], in Lung (PMID 38901789)
- HSPA12B protein inhibits the reaction [[Lipopolysaccharides affects nitric oxide metabolic process] which results in increased abundance of the compound], in Lung (PMID 38901789)
- [Hydrogen Peroxide affects nitric oxide metabolic process] which results in increased abundance of the compound, in Hippocampus, Cell Line (PMID 39425453)
- [Indomethacin affects nitric oxide metabolic process] which results in increased abundance of the compound, in Stomach (PMID 38447874)
- Irbesartan inhibits the reaction [[Acetaminophen affects nitric oxide metabolic process] which results in increased abundance of the compound], in Liver (PMID 31967706)
- isoliquiritigenin inhibits the reaction [[Paroxetine affects nitric oxide metabolic process] which results in decreased abundance of the compound], in Serum (PMID 36740106)
- lactucin inhibits the reaction [[Lipopolysaccharides affects nitric oxide metabolic process] which results in increased abundance of the compound], in Microglia, Cell Line (PMID 39032793)
- [lipopolysaccharide, E. coli O26-B6 results in increased nitric oxide metabolic process] which results in increased abundance of the compound, in RAW 264.7 Cells, Macrophages (PMID 36219321)

Compound: Nitric Oxide (MeSH D009569)
